A drug

Properties:
  Formula: C20H26N4O. C4H4O4
  Exact mass: 454.2216
  Mol weight: 454.52

Efficacy:
  Antimigraine, Dopamine receptor agonist

Targets:
  DRD2
  DRD3
  DRD4

Pathways of the targets:
  Neuroactive ligand-receptor interaction (hsa04080)
  Dopaminergic synapse (hsa04728)

Class:
  Neuropsychiatric agent
  DG01483  5-HT1A-receptor agonist
  DG01472  Dopamine agonist
  DG01468  Dopamine D2-receptor agonist
  DG01964  Ergot alkaloid
  DG01982  Antimigraine, ergot alkaloid

This drug is Lisuride maleate (JAN).
KEGG drug D01462

Classification:
  Anatomical Therapeutic Chemical (ATC) classification > G GENITO URINARY SYSTEM AND SEX HORMONES > G02 OTHER GYNECOLOGICALS > G02C OTHER GYNECOLOGICALS > G02CB Prolactine inhibitors > G02CB02 Lisuride
  Anatomical Therapeutic Chemical (ATC) classification > N NERVOUS SYSTEM > N02 ANALGESICS > N02C ANTIMIGRAINE PREPARATIONS > N02CA Ergot alkaloids > N02CA07 Lisuride
  Drug groups > Neuropsychiatric agent > DG01483  5-HT1A-receptor agonist > DG00453  Lisuride
  Drug groups > Neuropsychiatric agent > DG01472  Dopamine agonist > DG01468  Dopamine D2-receptor agonist > DG00453  Lisuride
  Drug groups > Neuropsychiatric agent > DG01964  Ergot alkaloid > DG01982  Antimigraine, ergot alkaloid > DG00453  Lisuride
  Target-based classification of drugs > G Protein-coupled receptors > Rhodopsin family > Dopamine > DRD2
  Target-based classification of drugs > G Protein-coupled receptors > Rhodopsin family > Dopamine > DRD3
  Target-based classification of drugs > G Protein-coupled receptors > Rhodopsin family > Dopamine > DRD4

Comment:
  Ergot alkaloid
  Prolactin inhibitor
  ATC code: G02CB02 N02CA07
  Chemical structure group: DG00453

Cross-references:
  CAS: 19875-60-6
  PubChem: 7848525
  LigandBox: D01462
  NIKKAJI: J240.215G
